Complex: High-throughput cluster 51
Organism: Saccharomyces cerevisiae S288C
Source: YHTP2008, clusters from affinity purification and mass spectrometry

Subunits:
1. CDC55
2. PPH21
3. PPH22
4. RTS1
5. TPD3
6. ZDS1
7. ZDS2

Related known complex: protein phosphatase type 2A complex